Caption: PDE–PK composite site as the new target for drug discovery. (Center panel) The cyclic nucleotide binding domains (CNB) of protein kinase, the ‘receptor’ (R) and catalytic site of phosphodiesterase (‘PDE’, red) coupled in the presence of fluorescent analog of cyclic nucleotide (green diamond, cNMP*) to form an [RcNMP*–PDE] active complex (red circles plot). (Left pathway) The stability and activity of the complex were tested by addition of cyclic nucleotide substrates (purple) and resulted in the competitive displacement of the fluorescent analogs and leading to a catalytic active [Rsubstrate–PDE] complex. The displaced fluorescent analog of cAMP reassociates with PDE–PK complex resulting in increased FP (cyan plus plot). (Right pathway) Inhibitors (gray) bind to and block the active site and prevent composite site formation yielding an [RcNMP–PDE] inhibited complex as observed by no changes in FP (black circles plot).
Paper: Development of Phosphodiesterase–Protein-Kinase Complexes as Novel Targets for Discovery of Inhibitors with Enhanced Specificity. Nikhil K. Tulsian, et al. Int J Mol Sci. 2021 May;22(10):5242. PMC8156604, F5
Pathway figure: Development of Phosphodiesterase–Protein-Kinase Complexes as Novel Targets for Discovery of Inhibitors with Enhanced Specificity
